L-threonine biosynthesis in Chlamydia pneumoniae (Chlamydophila pneumoniae)

Class: Amino-acid biosynthesis

Sub-pathway: L-threonine from L-aspartate
Step 1 of 5: Aspartokinase, gene lysC (CPn_1049), UniProt Q9Z6L0, EC 2.7.2.4
  L-aspartate + ATP = 4-phospho-L-aspartate + ADP [RHEA:23776]
